EC 1.14.13.217: protodeoxyviolaceinate monooxygenase

Other names: protoviolaceinate synthase
Class: Oxidoreductases (EC 1.-.-.-) > Acting on paired donors, with incorporation or reduction of molecular oxygen. The oxygen incorporated need not be derived from O2 (EC 1.14.-.-) > With NADH or NADPH as one donor, and incorporation of one atom of oxygen (EC 1.14.13.-)
Reaction catalysed:
- protodeoxyviolaceinate + NADPH + O2 + H(+) = protoviolaceinate + NADP(+) + H2O
- protodeoxyviolaceinate + NADH + O2 + H(+) = protoviolaceinate + NAD(+) + H2O
Rhea reactions: protodeoxyviolaceinate + NADPH + O2 + H(+) = protoviolaceinate + NADP(+) + H2O (RHEA:49124); protodeoxyviolaceinate + NADH + O2 + H(+) = protoviolaceinate + NAD(+) + H2O (RHEA:49372); protodeoxyviolaceinate + NADPH + 2 O2 + 2 H(+) = proviolacein + CO2 + NADP(+) + 2 H2O (RHEA:49748); protodeoxyviolaceinate + NADH + 2 O2 + 2 H(+) = proviolacein + CO2 + NAD(+) + 2 H2O (RHEA:49752); protoviolaceinate + O2 + H(+) = proviolacein + CO2 + H2O (RHEA:49756)
Comments:
- The enzyme, characterized from the bacterium Chromobacterium violaceum, participates in the biosynthesis of the violet pigment violacein.
- The immediate product, protoviolaceinate, can be acted upon by EC 1.14.13.224, leading to violacein production.
- However, it is very labile, and in the presence of oxygen can be converted to the shunt product proviolacein.
Cofactors recorded on its proteins: FAD (1)
Pathways recorded on its proteins:
- Pigment biosynthesis; violacein biosynthesis (1)

Swiss-Prot proteins (1 in 1 organisms):
- Chromobacterium violaceum (strain ATCC 12472 / DSM 30191 / JCM 1249 / CCUG 213 / NBRC 12614 / NCIMB 9131 / NCTC 9757 / MK): vioD (Q9S3U8)
